Ang/Tie2 signalling in the diabetic eye, including crosstalk with the VEGF pathway
Angiopoietins in Diabetic Retinopathy: Current Understanding and Therapeutic Potential. Michael Whitehead, et al. J Diabetes Res. 2019;2019:5140521. PMC6710771, Figure 1

Overview of Ang/Tie2 signalling in the diabetic eye, including crosstalk with the VEGF pathway. EC = endothelial cell; VE-CAD = VE-cadherin.

Possible Homo sapiens genes, matched automatically to the figure's text: RPE, SRC, BCL2, BAX, CTNNB1, GSK3B
